A drug

Properties:
  Formula: C6440H9958N1738O2010S49
  Exact mass: 145369.6741
  Mol weight: 145459.5981
  Type: Peptide Monoclonal antibody
  Sequence: (Heavy chain) EVQLVESGGG LVQPGGSLRL SCAASGFTFS DYYMTWVRQA PGKGLEWVAF IRNRARGYTS DHNPSVKGRF TISRDNAKNS LYLQMNSLRA EDTAVYYCAR DRPSYYVLDY WGQGTTVTVS SASTKGPSVF PLAPCSRSTS ESTAALGCLV KDYFPEPVTV SWNSGALTSG VHTFPAVLQS SGLYSLSSVV TVPSSNFGTQ TYTCNVDHKP SNTKVDKTVE RKCRVRCPRC PAPPVAGPSV FLFPPKPKDT LMISRTPEVT CVVVAVSHED PEVQFNWYVD GVEVHNAKTK PREEQFNSTF RVVSVLTVVH QDWLNGKEYK CKVSNKGLPS SIEKTISKTK GQPREPQVYT LPPSREEMTK NQVSLTCLVK GFYPSDIAVE WESNGQPENN YKTTPPMLDS DGSFFLYSRL TVDKSRWQQG NVFSCSVMHE ALHNHYTQKS LSLSPGK (heavy chain) EVQLLESGGG LVQPGGSLRL SCAASGFTFS SYPMSWVRQA PGKGLEWVSA IGGSGGSLPY ADIVKGRFTI SRDNSKNTLY LQMNSLRAED TAVYYCARYW PMDIWGQGTL VTVSSASTKG PSVFPLAPCS RSTSESTAAL GCLVKDYFPE PVTVSWNSGA LTSGVHTFPA VLQSSGLYSL SSVVTVPSSN FGTQTYTCNV DHKPSNTKVD KTVERKCEVE CPECPAPPVA GPSVFLFPPK PKDTLMISRT PEVTCVVVAV SHEDPEVQFN WYVDGVEVHN AKTKPREEQF NSTFRVVSVL TVVHQDWLNG KEYKCKVSNK GLPSSIEKTI SKTKGQPREP QVYTLPPSRE EMTKNQVSLT CEVKGFYPSD IAVEWESNGQ PENNYKTTPP MLDSDGSFFL YSKLTVDKSR WQQGNVFSCS VMHEALHNHY TQKSLSLSPG K (Light chain) DIVMTQSPDS LAVSLGERAT INCKSSQSLF NVRSRKNYLA WYQQKPGQPP KLLISWASTR ESGVPDRFSG SGSGTDFTLT ISSLQAEDVA VYYCKQSYDL FTFGSGTKLE IKRTVAAPSV FIFPPSDEQL KSGTASVVCL LNNFYPREAK VQWKVDNALQ SGNSQESVTE QDSKDSTYSL SSTLTLSKAD YEKHKVYACE VTHQGLSSPV TKSFNRGEC (light chain) EIVLTQSPGT LSLSPGERAT LSCRASQSVS SSYLAWYQQK PGQAPRLLMY DASIRATGIP DRFSGSGSGT DFTLTISRLE PEDFAVYYCQ QYQSWPLTFG QGTKVEIKRT VAAPSVFIFP PSDEQLKSGT ASVVCLLNNF YPREAKVQWK VDNALQSGNS QESVTEQDSK DSTYSLSSTL TLSKADYEKH KVYACEVTHQ GLSSPVTKSF NRGEC (Disulfide bridge: H22-H98, H135-L219, H148-H204, H223-h217, H227-h221, H230-h224, H261-H321, H367-H425, h22-h96, h129-l215, h142-h198, h255-h315, h361-h419, L23-L94, L139-L199, l23-l89, l135-l195)

Efficacy:
  Antineoplastic

Diseases:
  Multiple myeloma

Targets:
  CD3E

Pathways of the targets:
  Hematopoietic cell lineage (hsa04640)
  T cell receptor signaling pathway (hsa04660)

This drug is Elranatamab (USAN).
KEGG drug D12058
Also called: Elranatamab (genetical recombination) (JAN); Elranatamab-bcmm; Elrexfio (TN)

Classification:
  USP drug classification > Antineoplastics > Monoclonal Antibody/Antibody-Drug Conjugate > Elranatamab
  Therapeutic category of drugs in Japan > 4  Agents affecting cellular function > 42  Antineoplastics > 429  Miscellaneous > 4291  Other Antitumors
  Target-based classification of drugs > Cell surface molecules and ligands > Other cell surface molecules > CD molecules > CD3E
  New drug approvals in the USA [br08319.html] > New molecular entities and new therapeutic biological products
  New drug approvals in Europe [br08329.html] > European public assessment reports (EPAR) authorised medicine
  New drug approvals in Japan [br08318.html] > Drugs with new active ingredients
  New drug approvals in the USA, Europe and Japan [br08328.html] > Approval dates by FDA, EMA and PMDA

Comment:
  Therapeutic category: 4291
  Product: D12058<JP/US>

Cross-references:
  CAS: 2408850-14-4
